AMPK signaling pathway depicted using KEGG in tissue lysate fractionThe levels of upregulation of the proteins observed in AMPK pathway are as follows: CAB39/MO25 log2 0
Compartmentalization proteomics revealed endolysosomal protein network changes in a goat model of atrial fibrillation. Thamali Ayagama, et al. iScience. 2024 Jun 21;27(6). PMC11141153, F6

AMPK signaling pathway depicted using KEGG in tissue lysate fractionThe levels of upregulation of the proteins observed in AMPK pathway are as follows: CAB39/MO25 log2 0.54-fold, PRKAG1/AMPK log2 0.77-fold, PPP2R1B/PP2A log2 0.77-fold and PDK1 log2 0.56-fold. (Arrow = Protein name, protein complex name or protein function. Red bordered boxes = regulated proteins from the query dataset. +P = phosphorylating events. Blue = up regulation (log2 fold-change) and Yellow = down regulation (log2 fold-change)). Pathway analyzed using KEGG database

Automatic matches of the figure's words to Homo sapiens gene names (unchecked): F2, CAB39, ADIPOQ, CFTR, PPP2R1B, FAS, CD36, IGF1, TSC2, INS, INSR, PDK1, PDK2, RHEB, MTOR
